Organism: Homo sapiens
Source: Almen2009, mainclass

Members (421):
AADAC, AADACL3, AADACL4, AATK, ACE, ACER1, ACER2, ACMSD, ACP2, ACP4, ACSL1, ACSL3, ACSL4, ACSL5, ADAM10, ADAM11, ADAM12, ADAM15, ADAM17, ADAM18, ADAM2, ADAM21, ADAM23, ADAM28, ADAM29, ADAM30, ADAM32, ADAM33, ADAM8, ADAM9, ADAMTS4, ADCY1, ADCY10, ADCY2, ADCY4, ADCY5, ADCY6, ADCY7, ADCY8, ADCY9, AGPAT1, AGPAT4, AGPAT5, ALDH3A2, ALDH3B2, ANPEP, ARSD, ARSF, ARSH, ART1
ART3, ASAH2, ASPH, ATR, AWAT1, AWAT2, B3GALNT1, B3GAT2, B4GALT1, B4GALT7, BACE2, BPNT2, BRSK1, BRSK2, CA12, CA14, CA4, CA9, CALHM1, CALHM2, CALHM3, CALHM4, CALHM5, CALHM6, CAMK2A, CAMK2B, CAMK2G, CANT1, CASK, CD38, CDIPT, CDS1, CDS2, CEPT1, CH25H, CHPT1, CHST12, CHST15, CHST3, CORIN, COX4I1, COX4I2, COX6A1, COX6A2, COX6C, COX8A, COX8C, CPD, CPM, CPOX
CPT1A, CPT1C, CSGALNACT2, CYB5R3, CYBB, CYP1A2, CYP2S1, CYP2U1, CYP39A1, CYP3A4, CYP3A43, CYP3A5, CYP4B1, CYP4F12, CYP4F22, CYP4F8, CYP4V2, CYP4X1, CYP4Z2P, CYP7A1, CYP7B1, CYP8B1, DAD1, DBH, DCLK3, DDOST, DGAT1, DGAT2, DGAT2L6, DGKE, DHCR7, DHODH, DIO1, DIO2, DIO3, DOLPP1, DPAGT1, DPEP1, DPEP2, DUOX1, DUSP13B, EBP, ECE1, ECE2, ECEL1, EEF1AKMT4, EEF1AKMT4-ECE2, EIF2AK3, ENPEP, ENPP1
ENPP2, ENPP3, ENPP4, ENPP5, ENTPD1, ENTPD2, ENTPD3, ENTPD4, ENTPD6, ENTPD7, ENTPD8, ERN1, ERVK-7, ETFDH, ETNK1, EXT1, EXTL3, FDFT1, FKBP11, FMO1, FMO2, FMO3, FMO4, FMO5, FMO6P, FOLH1, FURIN, FUT2, FUT4, FUT5, FUT6, FUT7, FUT8, FUT9, G6PC2, G6PC3, GAA, GALNT1, GALNT11, GALNT14, GALNT16, GALNT18, GALNT3, GALNT7, GALNT9, GALNTL5, GCNT2, GCNT3, GK2, GNPTAB
GPAM, GPAT3, GPAT4, HAS2, HGSNAT, HMGCR, HMOX1, HS3ST2, HS3ST3A1, HS3ST3B1, HS3ST4, HS3ST6, HSD11B1, HSD17B12, HSD17B2, HSD17B7, HSD3B2, HSD3B7, HTRA2, HYAL4, ICMT, KDSR, KEL, KL, KMO, LCLAT1, LCT, LMTK2, LPCAT1, LPCAT2, LPCAT4, LRAT, LTC4S, MAN1A2, MAN1B1, MAN1C1, MAN2A1, MAN2A2, MANSC1, MAOA, MAPKAPK5, MBTPS1, MBTPS2, MEP1B, MGAM, MGAM2, MGAT1, MGAT5, MGST1, MGST2
MME, MMEL1, MMP14, MMP15, MMP16, MMP24, MOGAT2, MOGAT3, MOGS, MSMO1, MT-CO2, MT-ND1, MT-ND2, MT-ND4L, MTHFD2L, MYORG, NAALAD2, NAGPA, NAT2, NDST1, NDST2, NDST3, NDST4, NDUFA1, NDUFA4, NDUFB1, NDUFB11, NDUFB3, NDUFB4, NDUFB5, NDUFB6, NDUFB8, NDUFC2, NEU1, NIM1K, NNT, NOX1, NOX3, NOX5, NSDHL, NT5E, OLAH, PAM, PAOX, PARL, PARP16, PDE3A, PDE3B, PEMT, PHEX
PIGA, PIGC, PIGH, PIGP, PIGQ, PLD3, PLPP2, PLPP3, PLPP4, PLPP6, PLPPR1, PLPPR2, PLPPR3, PLPPR4, PNPLA8, POMT1, POMT2, PPM1L, PTGES, PTPMT1, PTPN1, PTPN2, QSOX1, QSOX2, RHBDL1, RRM2B, SC5D, SCCPDH, SCD, SDR42E1, SDR42E2, SGMS1, SGMS2, SGPL1, SI, SMPD1, SMPD2, SMPD3, SMPD4, SOAT1, SOAT2, SPAM1, SPTLC2, SQLE, SRD5A1, SRD5A2, SRD5A3, ST14, ST3GAL2, ST3GAL3
ST3GAL4, ST3GAL5, ST6GALNAC4, ST8SIA1, STS, STT3A, STT3B, STYK1, SYNJ2, TAOK2, TM7SF2, TMPRSS11A, TMPRSS11B, TMPRSS11D, TMPRSS11E, TMPRSS15, TMPRSS2, TMPRSS4, TMPRSS5, TMPRSS6, TMX3, TPO, TPTE, TPTE2, TREX1, TRHDE, TSSK1B, TSSK2, TYR, UBE2J1, UGCG, UGT1A3, UGT2A1, UGT2A2, UGT2A3, UGT2B10, UGT2B11, UGT2B15, UGT2B28, UGT2B4, UGT2B7, UGT3A1, UGT3A2, UGT8, ULK4, UQCR11, UQCRQ, USP30, VKORC1, VRK2
ZDHHC1, ZDHHC11, ZDHHC12, ZDHHC13, ZDHHC14, ZDHHC15, ZDHHC16, ZDHHC18, ZDHHC2, ZDHHC20, ZDHHC21, ZDHHC22, ZDHHC24, ZDHHC3, ZDHHC4, ZDHHC5, ZDHHC6, ZDHHC7, ZDHHC8, ZDHHC9, ZMPSTE24

Category: Enzymes